Pathway: 1,6-anhydro-N-acetylmuramate degradation
Organism: Neisseria gonorrhoeae (strain ATCC 700825 / FA 1090)

Class: Amino-sugar metabolism

Member: Anhydro-N-acetylmuramic acid kinase, gene anmK (NGO_1583), UniProt Q5F6H5, EC 2.7.1.170
  1,6-anhydro-N-acetyl-beta-muramate + ATP + H2O = N-acetyl-D-muramate 6-phosphate + ADP + H(+) [RHEA:24952]
  Evidence for the pathway: by sequence model
